Candidate Homo sapiens genes, from OCR of the figure and alias matching: PRL, PSAT1, PHGDH, PSPH, GLDC, PTEN, PDK1
Candidate Mus musculus genes, from OCR of the figure and alias matching: Prl, Psat1, Phgdh, Psph, Gldc, Pten, thf, Pdk1

Caption: Overview of PRL's mechanism in regulating metabolism. PRLs’ role in metabolic reprogramming is mediated by (1) shifting Mg2+ homeostasis by interacting directly with the magnesium transporter family CNNM, (2) shifting the energy source preference to glucose consumption and promotion of the serine/glycine synthesis pathway and (3) regulating PI3 kinase/mTORC pathway by inhibiting PTEN. The figure was created with Biorender.com. PRL, phosphatases of regenerating liver.
Paper: Phosphatases of regenerating liver are key regulators of metabolism in cancer cells – role of Serine/Glycine metabolism. Pegah Abdollahi, et al. Curr Opin Clin Nutr Metab Care. 2022 Jan;25(1):50-55. PMC8694249, F1
Pathway figure: Phosphatases of regenerating liver are key regulators of metabolism in cancer cells – role of Serine/Glycine metabolism
